AG-879
Mus musculus, Comparative Toxicogenomics Database, MeSH C081020

AG-879 results in increased expression of mRNA:
- Mt1 (PMID 11163336)

Interactions in context:
- AG-879 inhibits the reaction [Tetrachlorodibenzodioxin results in increased expression of CYP1A1 mRNA] (PMID 11163336)
- AG-879 inhibits the reaction [2-tert-butylhydroquinone results in increased expression of NQO1 mRNA] (PMID 11163336)
- AG-879 inhibits the reaction [Tetrachlorodibenzodioxin results in increased expression of NQO1 mRNA] (PMID 11163336)
